EC 4.1.1.1: pyruvate decarboxylase (BRENDA) (part 3 of 7)
Reaction: a 2-oxo carboxylate = an aldehyde + CO2

Or, E.; Baybik, J.; Sadka, A.; Ogrodovitch, A. Fermentative metabolism in grape berries: isolation and characterization of pyruvate decarboxylase cDNA and analysis of its expression throughout berry development (2000), Plant Sci., 156, 151-158.
Organisms: Vitis vinifera
Protein: PDC1 (Q9FVE1) (cv. Perlette, grafted on 140-R root stock, grape)
Natural substrates and products: pyruvate -> acetaldehyde + CO2 (involved in the enhancement of ethanol production in berries, but not the limiting factor)
Substrates and products: pyruvate -> acetaldehyde + CO2
Cloning: nucleotide sequence
Names used: GPDC1; PDC

Cheetham, P.S.J. Case studies in applied biocatalysis - from ideas to products (1994), Appl. Biocat., 1, 87-89.
Organisms: Saccharomyces cerevisiae
Substrates and products: acetaldehyde + benzaldehyde -> (1R)-phenylacetylcarbinol

Sutak, R.; Tachezy, J.; Kulda, J.; Hrdy, I. Pyruvate decarboxylase, the target for omeprazole in metronidazole-resistant and iron-restricted Tritrichomonas foetus (2004), Antimicrob. Agents Chemother., 48, 2185-2189.
Organisms: Tritrichomonas suis
Protein: activity in metronidazole- or iron-restricted cells is 20-30 times higher than in metronidazole-sensitive strain
Substrates and products: pyruvate -> acetaldehyde + CO2
Inhibitors (-): Omeprazole (50% inhibition at 0.016 mg/ml for enzyme from metronidazole-resistant strain or from cells grown under iron-limited conditions, little effect on enzyme from metronidazole-susceptible strain)
KM: 0.62 mM for pyruvate (pH 6.2, 25°C); 1.25 mM for pyruvate (pH 6.2, 25°C, presence of 0.1 M NaCl)
Specific activity: 5.7 µmol/min/mg (pH 6.2, 25°C, metronidazole-resistant strain)
Localisation: cytosol
Subunits: tetramer (4 * 60000, SDS-PAGE)
Molecular weight: 60000 Da (4 * 60000, SDS-PAGE); 240000 Da (gel filtration)
pH optimum: 5.75-6.5

Kaczowka, S.J.; Reuter, C.J.; Talarico, L.A.; Maupin-Furlow, J.A. Recombinant production of Zymomonas mobilis pyruvate decarboxylase in the haloarchaeon Haloferax volcanii (2005), Archaea, 1, 327-334.
Organisms: Zymomonas mobilis
Protein: expression in Haloferax volcanii, growth-phase dependent decrease in amount of enzyme protein
Subunits: tetramer (4 * 60000, SDS-PAGE)
Molecular weight: 60000 Da (4 * 60000, SDS-PAGE); 240000 Da (gel filtration)
Stability: retains about 50% of activity in buffer supplemented with 2 M NaCl or KCl, retain 20% of activity in 4 M salt buffer

Lie, M.A.; Celik, L.; Jorgensen, K.A.; Schiott, B. Cofactor activation and substrate binding in pyruvate decarboxylase. Insights into the reaction mechanism from molecular dynamics simulations (2005), Biochemistry, 44, 14792-14806.
Organisms: Zymomonas mobilis
Protein: pdc (P06672)
Reaction and mechanism: a 2-oxo carboxylate = an aldehyde + CO2 (in absence of substrate, equilibrium is shifted to 4'-aminopyridine thiamine diphosphate. Carbonyl group of substrate forms a hydrogen bond to Tyr290, geometry of substrate is well-suited for a nucleophilic attack by ylide-thiamine diphosphate)

Liu, S.; Dien, B.S.; Cotta, M.A. Functional expression of bacterial Zymobacter palmae pyruvate decarboxylase gene in Lactococcus lactis (2005), Curr. Microbiol., 50, 324-328.
Organisms: Zymobacter palmae
Protein: expression in Lactococcus lactis
Substrates and products: benzaldehyde + acetaldehyde -> (R)-phenylacetylcarbinol (product: reaction proceeds under in vitro assay conditions, colorimetric assay based on reaction)
Specific activity: colorimetric assay based on formation of (R)-phenylacetylcarbinol
Subunits: x * 63000, SDS-PAGE
Molecular weight: 63000 Da (x * 63000, SDS-PAGE)

de la Plaza, M.; Fernandez de Palencia, P.; Pelaez, C.; Requena, T. Biochemical and molecular characterization of alpha-ketoisovalerate decarboxylase, an enzyme involved in the formation of aldehydes from amino acids by Lactococcus lactis (2004), FEMS Microbiol. Lett., 238, 367-374.
Organisms: Lactococcus lactis
Protein: kivd (Q684J7)
Substrates and products: 2-oxoisocaproate -> 3-methylbutanal + CO2 (22.7% of the activity with 2-oxoisovalerate); 2-oxoisovalerate -> 2-methylpropanal + CO2; 2-oxomethylvalerate -> ? (16.7% of the activity with 2-oxoisovalerate); 3-phenylpyruvate -> 2-phenylethanal + CO2 (8.8% of the activity with 2-oxoisovalerate); 4-methylthio-2-oxobutanoate -> 3-methylthiopropanal + CO2 (7.2% of the activity with 2-oxoisovalerate); indole-3-pyruvate -> 2-(indol-3-yl)-ethanal + CO2 (0.1% of the activity with 2-oxoisovalerate); pyruvate -> ethanal + CO2 (0.6% of the activity with 2-oxoisovalerate)
Activators (+): NaCl (up to 3fold increase in activity at pH 5.4)
Inhibitors (-): 1,10-phenanthroline (1 mM, 95% inhibition); Cu2+ (1 mM, 95% inhibition); ethylendiaminetetraacetate (1 mM, 95% inhibition); p-hydroxymercuribenzoate (1 mM, 40% inhibition); phosphoramidon (1 mM, 48% inhibition); Zn2+ (1 mM, 35% inhibition)
KM: 1.9 mM for 2-oxoisovalerate (pH 6.5, 37°C)
Specific activity: 80.7 µmol/min/mg (pH 6.5, 37°C)
Localisation: cytoplasm
Subunits: tetramer (4 * 61000, calculated, 4 * 66000, SDS-PAGE)
Molecular weight: 61000 Da (4 * 61000, calculated, 4 * 66000, SDS-PAGE); 66000 Da (4 * 61000, calculated, 4 * 66000, SDS-PAGE); 240000 Da (gel filtration)
pH optimum: 6.5
pH range: 5.5-7.5
Temperature optimum: 45 °C
Thermal stability: 45 °C (30 min, complete inactivation)

Wang, Q.; He, P.; Lu, D.; Shen, A.; Jiang, N. Purification, characterization, cloning and expression of pyruvate decarboxylase from Torulopsis glabrata IFO005 (2004), J. Biochem., 136, 447-455.
Organisms: [Candida] glabrata, [Candida] glabrata CBS 138
Protein: PDC1 (Q6FJA3) (strain IFO005, isoforms PDC I and PDC II) [[Candida] glabrata, [Candida] glabrata CBS 138]
Substrates and products: pyruvate -> acetaldehyde + CO2 [[Candida] glabrata, [Candida] glabrata CBS 138]
Cofactors: thiamine diphosphate [[Candida] glabrata]
Metals and ions: Mg2+ (required) [[Candida] glabrata]
Activators (+): pyruvate [[Candida] glabrata]
Inhibitors (-): Ag+ (complete inhibition at 20 mM) [[Candida] glabrata]; Cu+ (complete inhibition at 20 mM) [[Candida] glabrata]; glyoxylate (complete inhibition) [[Candida] glabrata]; thiamine diphosphate (PDC I, complete inhibition at 75 mM, PDC II, complete inhibition at 100 mM) [[Candida] glabrata]
KM: 0.8 mM for pyruvate (isoform PDC I, pH 6.0, 30°C) [[Candida] glabrata]; 0.9 mM for pyruvate (isoform PDC II, pH 6.0, 30°C) [[Candida] glabrata]
kcat: 43.6 s-1 for pyruvate (isoform PDC I, pH 6.0, 30°C) [[Candida] glabrata]; 77 s-1 for pyruvate (isoform PDC II, pH 6.0, 30°C) [[Candida] glabrata]
Specific activity: 21.7 µmol/min/mg (isoform PDC I, pH 6.0, 30°C) [[Candida] glabrata]; 40 µmol/min/mg (isoform PDC II, pH 6.0, 30°C) [[Candida] glabrata]
Subunits: dimer (2 * 58700, SDS-PAGE, 2 * 62000, calculated, both isoform PDC I and PDC II) [[Candida] glabrata]
Molecular weight: 58700 Da (2 * 58700, SDS-PAGE, 2 * 62000, calculated, both isoform PDC I and PDC II) [[Candida] glabrata]; 62000 Da (2 * 58700, SDS-PAGE, 2 * 62000, calculated, both isoform PDC I and PDC II) [[Candida] glabrata]; 120000 Da (PAGE) [[Candida] glabrata]; 150000 Da (gel filtration) [[Candida] glabrata]
pH optimum: 6-6.5 [[Candida] glabrata]
pH stability: 6.5-7.5 [[Candida] glabrata]
Thermal stability: 40 °C (1 h, 73.2% residual activity, isoform PDC, 93.2% residual activity, isoform PDC II) [[Candida] glabrata]; 50 °C (1 h, 23.9% residual activity, isoform PDC, 43.1% residual activity, isoform PDC II) [[Candida] glabrata]; 60 °C (1 h, 3% residual activity, isoform PDC, 2.7% residual activity, isoform PDC II) [[Candida] glabrata]
Storage: -20°C, lyophilized preparation, stable for at least 3 months [[Candida] glabrata]
Names used: PDC I [[Candida] glabrata]; PDC II [[Candida] glabrata]

Zhang, S.; Liu, M.; Yan, Y.; Zhang, Z.; Jordan, F. C2-alpha-lactylthiamin diphosphate is an intermediate on the pathway of thiamin diphosphate-dependent pyruvate decarboxylation. Evidence on enzymes and models (2004), J. Biol. Chem., 279, 54312-54318.
Organisms: Saccharomyces cerevisiae
Reaction and mechanism: a 2-oxo carboxylate = an aldehyde + CO2 (enzyme forms covalent intermediate C2-alpha-lactylthiamine diphosphate. Rate of reaction is limited by release of thiamine diphosphate)
Cofactors: thiamine diphosphate (enzyme forms covalent intermediate C2-alpha-lactylthiamine diphosphate)
Variants: E477Q/E91D (retains catalytic activity); E51D/E91D (no residual catalytic activity); E91D (racemic C2-alpha-lactylthiamine diphosphate exposed to mutant enzyme is partitioned between reversion to pyruvate and decarboxylation)

Rosche, B.; Breuer, M.; Hauer, B.; Rogers, P.L. Role of pyruvate in enhancing pyruvate decarboxylase stability towards benzaldehyde (2005), J. Biotechnol., 115, 91-99.
Organisms: Cyberlindnera jadinii
Substrates and products: benzaldehyde + pyruvate -> (R)-phenylacetylcarbinol + CO2 (product: transformation is enhanced by maintenance of neutral pH-value)
Stability: 6°C, 20 mM MOPS, pH 7, half-life of enzyme is 138 h, addition of benzaldehyde emulsion causes rapid deactivation. Glycerol does not protect, but pyruvate does

Li, Y.; Ohtsu, K.; Nemoto, K.; Tsutsumi, N.; Hirai, A.; Nakazono, M. The rice pyruvate decarboxylase 3 gene, which lacks introns, is transcribed in mature pollen (2004), J. Exp. Bot., 55, 145-146.
Organisms: Oryza sativa
Protein: isoform Pdc3
Natural substrates and products: involved in aerobic fermentation in mature pollen
Source tissue: pollen (mature pollen)

Wang, J.; Dong, H.; Li, S.; He, H. Theoretical study toward understanding the catalytic mechanism of pyruvate decarboxylase (2005), J. Phys. Chem. B, 109, 18664-18672.
Organisms: Saccharomyces cerevisiae
Reaction and mechanism: a 2-oxo carboxylate = an aldehyde + CO2 (Glu51 is the most important residue in formation of the ylide and the release of acetaldehyde. Glu477 and Asp28 are involved in decarboxylation of lactylthiamine diphosphate. Protonation of alpha-carbanion to form 2-(1-hydroxyethyl)-thiamine diphosphate goes through a concerted double proton transfer transition state involving both Asp28 and His115. Decarboxylation of lactylthiamine diphosphate and protonation of alpha-carbanion are two rate-limiting steps)

Moller, K.; Langkjaer, R.B.; Nielsen, J.; Piskur, J.; Olsson, L. Pyruvate decarboxylases from the petite-negative yeast Saccharomyces kluyveri (2004), Mol. Genet. Genomics, 270, 558-568.
Organisms: Lachancea kluyveri
Protein: isoforms Pdc11, Pdc12, Pdc13, overall enzyme activity is enhanced by glucose and oxygen limitation
Substrates and products: pyruvate -> acetaldehyde + CO2
Specific activity: 0.29 µmol/min/mg (30°C, growth on ethanol, aerobic conditions); 0.64 µmol/min/mg (30°C, growth on galactose, aerobic conditions); 0.95 µmol/min/mg (30°C, growth on glucose, aerobic conditions); 1.81 µmol/min/mg (30°C, growth on glucose, anaerobic conditions)
Variants: each of isoform genes PDC11, PDC12, PDC13, can complement Saccharomyces cerevisiae pdc null mutant strains

Gass, N.; Glagotskaia, T.; Mellema, S.; Stuurman, J.; Barone, M.; Mandel, T.; Roessner-Tunali, U.; Kuhlemeier, C. Pyruvate decarboxylase provides growing pollen tubes with a competitive advantage in petunia (2005), Plant Cell, 17, 2355-2368.
Organisms: Petunia x hybrida
Protein: pollen-specific isoform Pdc2
Natural substrates and products: critical enzyme in a pollen-specific pathway to bypass pyruvate dehydrogenase enzymes and maintain biosynthetic capacity and energy production under the unique conditions prevailing during pollen-pistil interaction
Variants: enzyme null mutant, growth of mutant pollen tubes through the style is reduced, and the mutant allele shows reduced transmission through the male, when in competition with wild-type pollen

Moyano, E.; Encinas-Villarejo, S.; Lopez-Raez, J.A.; Redondo-Nevado, J.; Blanco-Portales, R.; Bellido, M.L.; Sanz, C.; Caballero, J.L.; Munoz-Blanco, J. Comparative study between two strawberry pyruvate decarboxylase genes along fruit development and ripening, post-harvest and stress conditions (2004), Plant Sci., 166, 835-845.
Organisms: Fragaria x ananassa
Protein: Q8W2B3 (gene product Fapdc3, constitutively expressed in all tissues studied; Q8W2B3: gene product Fapdc1, induced during fruit ripening)
Natural substrates and products: involved in fruit ripening and aroma biogenesis; involved in general metabolism to support energy production and biosynthesis of higher molecular weight compounds
Subunits: x * 65300, calculated
Molecular weight: 65300 Da (x * 65300, calculated)
pI: 6.45 (calculated)

Siegert, P.; McLeish, M.J.; Baumann, M.; Iding, H.; Kneen, M.M.; Kenyon, G.L.; Pohl, M. Exchanging the substrate specificities of pyruvate decarboxylase from Zymomonas mobilis and benzoylformate decarboxylase from Pseudomonas putida (2005), Protein Eng. Des. Sel., 18, 345-357.
Organisms: Zymomonas mobilis
Protein: pdc (P06672)
Substrates and products: 2-keto-4-methylhexanoic acid -> 3-methylpentanal + CO2; 2-ketobutanoic acid -> propanal + CO2; 2-ketohexanoic acid -> pentanal + CO2; 2-ketopentanoic acid -> butanal + CO2; benzoylformate -> benzaldehyde + CO2 (substrate only for mutant mutant I472A); pyruvate -> acetaldehyde + CO2
Cofactors: thiamine diphosphate
Metals and ions: Mg2+ (required)
KM: 0.2 mM for 2-ketohexanoic acid (mutant I472A, pH 6.5, 30°C); 0.5 mM for 2-ketohexanoic acid (mutant I472A/I476F, pH 6.5, 30°C); 1.1 mM for pyruvate (wild type, pH 6.5, 30°C); 1.7 mM for 2-keto-4-methylhexanoic acid (mutant I472A, pH 6.5, 30°C); 1.8 mM for benzoylformate (mutant I472A, pH 6.5, 30°C); 2.5 mM for 2-ketopentanoic acid (mutant I472A, pH 6.5, 30°C); 2.6 mM for pyruvate (mutant I476F, pH 6.5, 30°C); 3.7 mM for 2-keto-4-methylhexanoic acid (mutant I472A/I476F, pH 6.5, 30°C); 4.4 mM for benzoylformate (mutant I472A/I476F, pH 6.5, 30°C); 4.7 mM for 2-ketobutanoic acid (wild type, pH 6.5, 30°C); 6.7 mM for 2-ketobutanoic acid (mutant I472A, pH 6.5, 30°C); 7.6 mM for 2-ketopentanoic acid (wild type, pH 6.5, 30°C); 7.8 mM for pyruvate (mutant I472A, pH 6.5, 30°C); 11 mM for 2-ketopentanoic acid (mutant I472A/I476F, pH 6.5, 30°C); 12.7 mM for 2-ketohexanoic acid (wild type, pH 6.5, 30°C); 40 mM for 2-keto-4-methylhexanoic acid (and above, wild type, pH 6.5, 30°C); 50 mM for pyruvate (mutant I472A/I476F, pH 6.5, 30°C); 50 mM for 2-ketobutanoic acid (mutant I472A/I476F, pH 6.5, 30°C)
kcat: 0.4 s-1 for 2-keto-4-methylhexanoic acid (wild type, pH 6.5, 30°C); 0.8 s-1 for 2-ketohexanoic acid (mutant I476F, pH 6.5, 30°C); 1.2 s-1 for benzoylformate (mutant I472A/I476F, pH 6.5, 30°C); 4 s-1 for 2-ketohexanoic acid (wild type, pH 6.5, 30°C); 6.9 s-1 for benzoylformate (mutant I472A, pH 6.5, 30°C); 7.7 s-1 for 2-keto-4-methylhexanoic acid (mutant I472A, pH 6.5, 30°C); 8 s-1 for pyruvate (mutant I472A/I476F, pH 6.5, 30°C); 8.1 s-1 for 2-keto-4-methylhexanoic acid (mutant I472A/I476F, pH 6.5, 30°C); 9 s-1 for 2-ketobutanoic acid (mutant I472A/I476F, pH 6.5, 30°C); 11 s-1 for 2-ketopentanoic acid (mutant I476F, pH 6.5, 30°C); 30 s-1 for 2-ketopentanoic acid (mutant I472A/I476F, pH 6.5, 30°C); 32 s-1 for 2-ketobutanoic acid (mutant I476F, pH 6.5, 30°C); 53 s-1 for 2-ketopentanoic acid (wild type, pH 6.5, 30°C); 77 s-1 for pyruvate (mutant I476F, pH 6.5, 30°C); 82 s-1 for 2-ketohexanoic acid (mutant I472A/I476F, pH 6.5, 30°C); 130 s-1 for 2-ketohexanoic acid (mutant I472A, pH 6.5, 30°C); 200 s-1 for pyruvate (mutant I472A, pH 6.5, 30°C); 220 s-1 for 2-ketopentanoic acid (mutant I472A, pH 6.5, 30°C); 250 s-1 for 2-ketobutanoic acid (mutant I472A, pH 6.5, 30°C); 320 s-1 for 2-ketobutanoic acid (wild type, pH 6.5, 30°C); 486 s-1 for pyruvate (wild type, pH 6.5, 30°C)
Variants: I472A/I476F (increase in substrate binding affinity and specificity, highest enantioselectivity for (S)-acetoin, very low yield of product); I476F (rapid loss of cofactor thiamine diphosphate. Improvement of enantioselectivity for (S)-acetoin); mutant I472A (2fold decrease in pyruvate decarboxylase activity, switch in substrate specificity to catalyse decarboxylation of benzoylformate, chimera between pyruvate decarboxylase and benzoylformate decarboxylase. Preferred substrates are 2-ketopentanoic acid and 2-ketohexanoic acid. Improvement of enantioselectivity for (S)-acetoin)

Joseph, E.; Wei, W.; Tittmann, K.; Jordan, F. Function of a conserved loop of the beta-domain, not involved in thiamin diphosphate binding, in catalysis and substrate activation in yeast pyruvate decarboxylase (2006), Biochemistry, 45, 13517-13527.
Organisms: Saccharomyces cerevisiae
Reaction and mechanism: a 2-oxo carboxylate = an aldehyde + CO2 (reaction mechanism, overview)
Substrates and products: in the pyruvamide-activated enzyme form, the flexible loop located on the beta-domain can transfer information to the active center thiamine diphosphate located at the interface of the alpha and gamma domains, overview
Cofactors: thiamine diphosphate (bound to the active site located at the interface of the alpha and gamma domains)
Activators (+): Pyruvamide (a substrate activator surrogate, activates, a flexible loop spanning residues 290 to 304 on the beta-domain of the enzyme, not seen in the absence of pyruvamide, occurs in presence of the activator, residues on the loop affect the enzyme activity, conformational equilibrium between the open and closed conformations of the enzyme identified in the pyruvamide-activated structure)
KM: pre-steady-state and steady-state kinetics of recombinant wild-type and mutant enzymes, overview
Variants: D291A (site-directed mutagenesis, the mutant shows altered kinetics with highly reduced kcat compared to the wild-type enzyme); D291N (site-directed mutagenesis, the mutant shows altered kinetics with highly reduced activity compared to the wild-type enzyme); L111A (site-directed mutagenesis, the mutant shows 47% of the wild-type kcat); L111Q (site-directed mutagenesis, the mutant shows 73% of the wild-type kcat); L111V (site-directed mutagenesis, the mutant shows 21% of the wild-type kcat); construction of mutant pdc-803 with a S296DELTAF297DELTA deletion, the mutant shows highly reduced activity compared to the wild-type enzyme; N293A (site-directed mutagenesis, the mutant shows altered kinetics with highly reduced kcat compared to the wild-type enzyme); S298A (site-directed mutagenesis, the mutant shows altered kinetics with highly reduced kcat compared to the wild-type enzyme); S300A (site-directed mutagenesis, the mutant shows altered kinetics with slightly reduced kcat compared to the wild-type enzyme); T294A (site-directed mutagenesis, the mutant shows altered kinetics with highly reduced kcat compared to the wild-type enzyme)
Subunits: conformational equilibrium between the open and closed conformations of the enzyme identified in the pyruvamide-activated structure
pH optimum: 6.6 (wild-type enzyme)
pH range: 5.1-7.5
Temperature optimum: 31 °C (assay at)
Cloning: expression of wild-type and mutant enzymes in Escherichia coli strain BL21(DE3)
Purification: recombinant wild-type and mutant enzymes from Escherichia coli strain Bl21(DE3)
Names used: pyruvamide-activated yeast pyruvate decarboxylase; YPDC

Yep, A.; Kenyon, G.L.; McLeish, M.J. Determinants of substrate specificity in KdcA, a thiamin diphosphate-dependent decarboxylase (2006), Bioorg. Chem., 34, 325-336.
Organisms: Lactococcus lactis
Substrates and products: 2-oxohexanoic acid -> pentanal + CO2 (the structural basis for KdcA, a branched chain 2-keto acid decarboxylase, EC 4.1.1.72, substrate recognition involving residues Ser286, Phe381, Val461 and Met358 of the substrate binding pocket, mutation of Ser286 and Phe381 converts the enzyme to a pyruvate decarboxylase, homology modeling, overview); 2-oxopentanoic acid -> butanal + CO2 (the structural basis for KdcA, a branched chain 2-keto acid decarboxylase, EC 4.1.1.72, substrate recognition involving residues Ser286, Phe381, Val461 and Met358 of the substrate binding pocket, mutation of Ser286 and Phe381 converts the enzyme to a pyruvate decarboxylase, homology modeling, overview); substrate specificity of the engineered KdcA mutant enzymes with branched and unbranched 2-oxo acid substrates, overview; pyruvic acid -> acetaldehyde + CO2 (the structural basis for KdcA, a branched chain 2-keto acid decarboxylase, EC 4.1.1.72, substrate recognition involving residues Ser286, Phe381, Val461 and Met358 of the substrate binding pocket, mutation of Ser286 and Phe381 converts the enzyme to a pyruvate decarboxylase, homology modeling, overview)
Cofactors: thiamine diphosphate (dependent on)
KM: kinetics analysis of the wild-type enzyme with beta-hydroxypyruvate as substrate in the decarboxylation reaction; 18 mM for Pyruvic acid (pH 6.0, 30°C, recombinant mutant V461I); 22 mM for Pyruvic acid (pH 6.0, 30°C, recombinant mutant M538W); 34 mM for Pyruvic acid (pH 6.0, 30°C, recombinant mutant S286Y); 65 mM for Pyruvic acid (pH 6.0, 30°C, recombinant mutant F381W)
kcat: 2.3 s-1 for Pyruvic acid (pH 6.0, 30C, recombinant mutant V461I); 2.5 s-1 for Pyruvic acid (pH 6.0, 30C, recombinant mutant M538W); 17 s-1 for Pyruvic acid (pH 6.0, 30C, recombinant mutant S286Y); 26 s-1 for Pyruvic acid (pH 6.0, 30C, recombinant mutant F381W)
Variants: F381W (site-directed mutagenesis, mutation of KdcA, a branched chain 2-keto acid decarboxylase, EC 4.1.1.72, alters the substrate specificity to a pyruvate decarboxylase showing high kcat and activity with pyruvate compared to the wild-type enzyme); M538W (site-directed mutagenesis, mutation of KdcA, a branched chain 2-keto acid decarboxylase, EC 4.1.1.72, alters the substrate specificity to a pyruvate decarboxylase showing higher kcat and activity with pyruvate compared to the wild-type enzyme); S286Y (site-directed mutagenesis, mutation of KdcA, a branched chain 2-keto acid decarboxylase, EC 4.1.1.72, alters the substrate specificity to a pyruvate decarboxylase showing high kcat and activity with pyruvate compared to the wild-type enzyme); V461I (site-directed mutagenesis, mutation of KdcA, a branched chain 2-keto acid decarboxylase, EC 4.1.1.72, alters the substrate specificity to a pyruvate decarboxylase showing higher kcat and activity with pyruvate compared to the wild-type enzyme)
pH optimum: 6
Temperature optimum: 30 °C (assay at)
Cloning: expression of enzyme mutants in Escherichia coli strain BL21(DE3)
Purification: recombinant enzyme mutants from Escherichia coli strain BL21(DE3)

Baykal, A.; Chakraborty, S.; Dodoo, A.; Jordan, F. Synthesis with good enantiomeric excess of both enantiomers of alpha-ketols and acetolactates by two thiamine diphosphate-dependent decarboxylases (2006), Bioorg. Chem., 34, 380-393.
Organisms: Saccharomyces cerevisiae
Natural substrates and products: a 2-oxo acid -> an aldehyde + CO2
Substrates and products: 2 pyruvate -> (S)-acetolactate + CO2 (D28A YPDC variant, not E477Q YPDC variant, via an enamine intermediate bound to the thiamine diphosphate cofactor, stereospecific reaction, overview); beta-hydroxypyruvate -> 2,4-dihydroxymethyl-3-oxo-butanoic acid (D28A YPDC variant, via an enamine intermediate bound to the thiamine diphosphate cofactor); beta-hydroxypyruvate -> glycolaldehyde + ?; beta-hydroxypyruvate + glycolaldehyde -> 1,3,4-trihydroxy-2-butanone (E477Q and D28A YPDC variants, via an enamine intermediate bound to the thiamine diphosphate cofactor); thiamine-dependent decarboxylases/dehydrogenases can also carry out socalled carboligation reactions, where the central ThDP-bound enamine intermediate reacts with electrophilic substrates, YPDC can produce acetoin and acetolactate, resulting from the reaction of the central thiamine diphosphate-bound enamine with acetaldehyde and pyruvate, respectively, overview, analysis of the stereoselectivity for forming the carboligase products acetoin, acetolactate, and phenylacetylcarbinol by the YPDC mutants E477Q and D28A; pyruvate + acetaldehyde -> acetoin + CO2 (E477Q and D28A YPDC variants, via an enamine intermediate bound to the thiamine diphosphate cofactor; product: i.e. 3-hydroxy-2-butanone, formation of the (R)- and the (S)-enantiomers); pyruvate + benzaldehyde -> (R)-phenylacetylcarbinol + CO2 (E477Q and D28A YPDC variants, via an enamine intermediate bound to the thiamine diphosphate cofactor, stereospecific reaction, overview)
Cofactors: thiamine diphosphate (dependent on)
Metals and ions: Mg2+ (required for activity)
KM: steady-state kinetic parameters for beta-hydroxypyruvate
Variants: D28A (site-directed mutagenesis, the mutant enzyme shows additional carboligation activity); E477Q (site-directed mutagenesis, the mutant enzyme shows additional carboligation activity)
pH optimum: 6
Temperature optimum: 30 °C (assay at)
Cloning: expression of mutants D28A and His6-tagged E477Q
Purification: recombinant mutants D28A and His6-tagged E477Q, the latter on a talon resin
Application: synthesis (engineered enzyme mutants are useful for synthesis of both enantiomers of alpha-ketols and acetolactates with good enantiomeric excess, overview)
Names used: yeast pyruvate decarboxylase; YPDC

Satianegara, G.; Rogers, P.L.; Rosche, B. Comparative studies on enzyme preparations and role of cell components for (R)-phenylacetylcarbinol production in a two-phase biotransformation (2006), Biotechnol. Bioeng., 94, 1189-1195.
Organisms: Cyberlindnera jadinii, Cyberlindnera jadinii UNSW 70940
Natural substrates and products: pyruvate + acetaldehyde -> acetoin + CO2 [Cyberlindnera jadinii, Cyberlindnera jadinii UNSW 70940]; pyruvate + benzaldehyde -> (R)-phenylacetylcarbinol + CO2 [Cyberlindnera jadinii, Cyberlindnera jadinii UNSW 70940]
Substrates and products: pyruvate + benzaldehyde -> (R)-phenylacetylcarbinol + CO2 (stereospecific reaction) [Cyberlindnera jadinii, Cyberlindnera jadinii UNSW 70940]
Cofactors: thiamine diphosphate [Cyberlindnera jadinii]
Activators (+): ergosterol [Cyberlindnera jadinii]; the membrane components in whole cells are sufficient for optimal (R)-phenylacetylcarbinol production and no further surfactant addition is required for optimal performance, in vitro cell debris or cell membrane components enhance the (R)-phenylacetylcarbinol production, overview [Cyberlindnera jadinii]; phosphatidylcholine (activates at 2 mg/ml) [Cyberlindnera jadinii]; sodium bis(2-ethyl-1-hexyl)sulfosuccinate (a synthetic surfactant) [Cyberlindnera jadinii]
pH optimum: 6.5 (assay at) [Cyberlindnera jadinii]
Temperature optimum: 21 °C (assay at) [Cyberlindnera jadinii]
Purification: native enzyme partially [Cyberlindnera jadinii]
Names used: PDC [Cyberlindnera jadinii]

Erixon, K.M.; Dabalos, C.L.; Leeper, F.J. Inhibition of pyruvate decarboxylase from Z. mobilis by novel analogues of thiamine pyrophosphate: investigating pyrophosphate mimics (2007), Chem. Commun. (Camb. ), 2007, 960-962.
Organisms: Zymomonas mobilis
Cofactors: thiamine diphosphate (dependent on)
Metals and ions: Mg2+
Inhibitors (-): 2-[1-[(4-amino-2-methylpyrimidin-5-yl)methyl]-1H-1,2,3-triazol-4-yl]ethyl trihydrogen diphosphate (a thiamine diphosphate analogue, almost irreversible inhibition); 2-[1-[(4-amino-2-methylpyrimidin-5-yl)methyl]-5-methyl-1H-1,2,3-triazol-4-yl]ethyl trihydrogen diphosphate (a methyl triazole analogue of thiamine diphosphate, almost irreversible inhibition); 3-deazathiamine diphosphate (12-step synthesis of the isoelectronic thiophene analogue of thiamine diphosphate, overview); [(2-[1-[(4-amino-2-methylpyrimidin-5-yl)methyl]-1H-1,2,3-triazol-4-yl]ethoxy)sulfonyl]phosphoramidic acid (a phosphoramidic acid thiamine diphosphate analogue); [[(2-[1-[(4-amino-2-methylpyrimidin-5-yl)methyl]-1H-1,2,3-triazol-4-yl]ethoxy)(hydroxy)phosphoryl](difluoro)methyl]phosphonic acid (a difluoromethylenediphosphonate ester thiamine diphosphate analogue); [[(2-[1-[(4-amino-2-methylpyrimidin-5-yl)methyl]-1H-1,2,3-triazol-4-yl]ethoxy)(hydroxy)phosphoryl]methyl]phosphonic acid (a methylenediphosphonate ester thiamine diphosphate analogue)
Ki: 0.000000014 mM for 3-deazathiamine diphosphate (below); 0.00000002 mM for 2-[1-[(4-amino-2-methylpyrimidin-5-yl)methyl]-5-methyl-1H-1,2,3-triazol-4-yl]ethyl trihydrogen diphosphate; 0.00000003 mM for 2-[1-[(4-amino-2-methylpyrimidin-5-yl)methyl]-1H-1,2,3-triazol-4-yl]ethyl trihydrogen diphosphate; 0.00000095 mM for [[(2-[1-[(4-amino-2-methylpyrimidin-5-yl)methyl]-1H-1,2,3-triazol-4-yl]ethoxy)(hydroxy)phosphoryl](difluoro)methyl]phosphonic acid; 0.0000012 mM for [[(2-[1-[(4-amino-2-methylpyrimidin-5-yl)methyl]-1H-1,2,3-triazol-4-yl]ethoxy)(hydroxy)phosphoryl]methyl]phosphonic acid; 0.00014 mM for [(2-[1-[(4-amino-2-methylpyrimidin-5-yl)methyl]-1H-1,2,3-triazol-4-yl]ethoxy)sulfonyl]phosphoramidic acid

Acar, S.; Yuecel, M.; Hamamci, H. Purification and characterization of two isozymes of pyruvate decarboxylase from Rhizopus oryzae (2007), Enzyme Microb. Technol., 40, 675-682.
Organisms: Rhizopus arrhizus
Protein: pdcB (Q8NK64), G6F64_001875 (Q8NK65) (pdcB (Q8NK64): isozyme 2, gene pdcB; isozyme 2 encoded by gene pdcB; G6F64_001875 (Q8NK65): isozyme 1, gene pdcA; isozyme 1 encoded by gene pdcA)
Natural substrates and products: pyruvate -> acetaldehyde + CO2
Cofactors: thiamine diphosphate
Metals and ions: Mg2+ (highly required)
Inhibitors (-): pyruvate (substrate inhibition at pyruvate concentrations above 20 mM for isoenzyme 1; substrate inhibition at pyruvate concentrations above 40 mM for isoenzyme 2)
KM: the isozyme shows sigmoidal kinetics with a Hill coefficient of 1.8; 3.9 mM for pyruvate (pH 6.5, 35C, isozyme 1); 4.5 mM for pyruvate (pH 6.5, 35°C, isozyme 2)
Specific activity: 59.4 µmol/min/mg (purified native isozymes); 75.4 µmol/min/mg (purified native isozyme)
Source tissue: mycelium
Subunits: dimer (2 * 61000, SDS-PAGE, the isozyme is found in two different native forms, dimer and tetramer, with the dimer being the predominant form); tetramer (2 * 61000, SDS-PAGE, the isozyme is found in two different native forms, dimer and tetramer, with the dimer being the predominant form)
Molecular weight: 61000 Da (2 * 61000, SDS-PAGE, the isozyme is found in two different native forms, dimer and tetramer, with the dimer being the predominant form); 120000-128000 Da (dimeric enzyme form, native PAGE); 272000 Da (tetrameric enzyme form, native PAGE)
pH optimum: 6.3-6.5
pH range: 5.9-8 (16% of maximal activity at pH 8.0)
Temperature optimum: 35 °C (assay at)
pI: 5.82 (isozyme 2, 2D electrophoresis); 5.94 (isozyme 1, 2D electrophoresis)
Purification: native isozyme 17fold by ammonium sulfate fractionation, gel filtration, and anion exchange chromatography; native isozyme 22fold by ammonium sulfate fractionation, gel filtration, and anion exchange chromatography
Names used: PDC

Kutter, S.; Wille, G.; Relle, S.; Weiss, M.S.; Huebner, G.; Koenig, S. The crystal structure of pyruvate decarboxylase from Kluyveromyces lactis. Implications for the substrate activation mechanism of this enzyme (2006), FEBS J., 273, 4199-4209.
Organisms: Kluyveromyces lactis, Saccharomyces cerevisiae
Protein: PDC1 (Q12629) (single gene) [Kluyveromyces lactis]; PDC1 (P06169) (more than one gene) [Saccharomyces cerevisiae]
Natural substrates and products: pyruvate -> acetaldehyde + CO2 [Kluyveromyces lactis, Saccharomyces cerevisiae]
Substrates and products: pyruvate -> acetaldehyde + CO2 (catalytic cycle, overview) [Kluyveromyces lactis, Saccharomyces cerevisiae]
Cofactors: thiamine diphosphate (dependent on, bound tightly, but not covalently, at the interface of two monomers) [Saccharomyces cerevisiae]; thiamine diphosphate (dependent on, bound tightly, but not covalently, at the interface of two monomers, reversible dissociation of the cofactor at pH above 8.0, leads to complete loss of activity) [Kluyveromyces lactis]
Metals and ions: Mg2+ (dependent on, bound tightly, but not covalently, at the interface of two monomers) [Saccharomyces cerevisiae]; Mg2+ (dependent on, bound tightly, but not covalently, at the interface of two monomers, reversible dissociation of Mg2+ at pH above 8.0, leads to complete loss of activity) [Kluyveromyces lactis]
Activators (+): Pyruvamide (the activator pyruvamide arrests one of the flexible loops comprising residues 106-113 and 292-301, so that two of four active sites become closed, the loop of residues 105-113 remains flexible in the nonactivated enzyme, overview) [Saccharomyces cerevisiae]; Pyruvamide (the activator pyruvamide arrests the flexible loops comprising residues 106-113 and 292-301, so that two of four active sites become closed) [Kluyveromyces lactis]; pyruvate (allosteric substrate activation, binding of substrate at a regulatory site induces catalytic activity, accompanied by conformational changes and subunit rearrangements) [Saccharomyces cerevisiae]; pyruvate (allosteric substrate activation, binding of substrate at a regulatory site induces catalytic activity, accompanied by conformational changes and subunit rearrangements, the structuring of the flexible loop region 105-113 seems to be the crucial step during the substrate activation process) [Kluyveromyces lactis]
Inhibitors (-): glyoxylic acid [Saccharomyces cerevisiae]
Subunits: tetramer (subunit crystal structure analysis, the subunits are each composed of three domains, the R domain, the PYR domain, and the PP domain, all three domains exhibit typical alpha/beta-topology, the enzyme contains flexible loops comprising residues 106-113 and 292-301 involved in catalysis via four active sites, open and closed conformation of the activate and nonactivated enzyme, respectively, the completely open enzyme state is favoured for Saccharomyces cerevisiae pyruvate decarboxylase, overview) [Saccharomyces cerevisiae]; tetramer (subunit crystal structure analysis, the subunits are each composed of three domains, the R domain, the PYR domain, and the PP domain, all three domains exhibit typical alpha/beta-topology, the enzyme shows a half-side closed tetramer in presence or absence of any activator, the half-side closed form is predominant for Kluyveromyces lactis pyruvate decarboxylase, the structuring of the flexible loop region 105-113 seems to be the crucial step during the substrate activation process, overview) [Kluyveromyces lactis]
Molecular weight: 240000 Da [Kluyveromyces lactis, Saccharomyces cerevisiae]
pH optimum: 5.7-6.3 [Kluyveromyces lactis, Saccharomyces cerevisiae]
Crystal structure: purified recombinant enzyme, 2 mg/ml protein in 50 mM MES, pH 6.45, 5 mM thiamine diphosphate, 1 mM dithiothreitol, and 5 mM MgSO4, or 35 mM sodium citrate, pH 6.45, 1 mM dithiothreitol, 5 mM thiamine diphosphate, and 5 mM MgSO4, in absence of ammonium sulfate, hanging drop vapour diffusion method, 8°C, in a 1:1 mixture with reservoir solution containing 20% w/v PEG 2000/PEG 8000 in crystallization buffer, microcrystals within 3 days, larger crystals within 4 weeks, X-ray diffraction structure determination and analysis at 2.26 A resolution [Kluyveromyces lactis]
Cloning: recombinant expression [Kluyveromyces lactis, Saccharomyces cerevisiae]
Purification: native enzyme by acetone precipitation, ammonium sulfate fractionation, and gel filtration to over 95% homogeneity [Saccharomyces cerevisiae]; native enzyme by ammonium sulfate fractionation, gel filtration, and anion exchange chromatography to over 95% homogeneity [Kluyveromyces lactis]
Names used: PDC [Kluyveromyces lactis, Saccharomyces cerevisiae]